Apoptosis leads to Liver Cancer
Key event relationship 3760, AOP-Wiki
Upstream event: Apoptosis
Downstream event: Liver Cancer

Part of:
- Co-exposure to microplastics and cadmium leading to progression from NAFLD to liver tumorigenesis (AOP 638)